(2E)-Hexadecenoyl-CoA (cpd03126) in ModelSEED biochemistry

formula C37H60N7O17P3S, charge -4, mass 1000.0; SMILES CCCCCCCCCCCCC/C=C/C(=O)SCCNC(=O)CCNC(=O)[C@H](O)C(C)(C)COP(=O)([O-])OP(=O)([O-])OC[C@H]1O[C@@H](n2cnc3c(N)ncnc32)[C@H](O)[C@@H]1OP(=O)([O-])[O-]; InChIKey JUPAQFRKPHPXLD-MSHHSVQMSA-J

Synonyms: (E)-C16:1 n-14-CoA; (E)-hexadec-2-enoyl-CoA tetraanion; (E)-hexadec-2-enoyl-coenzyme A tetraanion; (E)-hexadec-2-enoyl-coenzyme A(4-); trans-2-Hexadecenoyl-CoA; trans-2-hexadecenoyl-CoA; trans-2-hexadecenoyl-CoA(4-); trans-2-hexadecenoyl-coenzyme A tetraanion

KEGG C05272; MetaCyc CPD0-2117; ChEBI 61526; BiGG hdd2coa

Formed in:
- (S)-3-Hydroxyhexadecanoyl-CoA <=> H2O + (2E)-Hexadecenoyl-CoA (rxn03240, EC 4.2.1.17, 4.2.1.74)
- CoA + CO2 + 3-Ketosphingosine <=> L-Serine + H+ + (2E)-Hexadecenoyl-CoA (rxn03457)
- Palmitoyl-CoA + A <=> (2E)-Hexadecenoyl-CoA + AH2 (rxn05956)
- Hexadecenoyl-CoA <=> H+ + (2E)-Hexadecenoyl-CoA (rxn08706, EC 5.3.3.8)
- O2 + Palmitoyl-CoA => H2O2 + (2E)-Hexadecenoyl-CoA (rxn09476, EC 1.3.3.6)
- (2E)-Hexadecenoyl-CoA [inside] <=> (2E)-Hexadecenoyl-CoA [outside] (rxn31916)
- ATP + CoA + (E)-hexadec-2-enoic acid <=> PPi + AMP + (2E)-Hexadecenoyl-CoA (rxn41228)
- Palmitoyl-CoA + ETF-Oxidized <=> (2E)-Hexadecenoyl-CoA + ETF-Reduced (rxn46915)
- (3R)-3-hydroxyhexadecanoyl-CoA <=> H2O + (2E)-Hexadecenoyl-CoA (rxn50946)
- H+ + Palmitoyl-CoA + oxidized [electron-transfer flavoprotein] <=> (2E)-Hexadecenoyl-CoA + Reduced electron-transferring flavoprotein (rxn51734)
- ATP [inside] + CoA [inside] + H+ [outside] + (E)-hexadec-2-enoic acid [outside] <=> PPi [inside] + AMP [inside] + H+ [inside] + (2E)-Hexadecenoyl-CoA [inside] (rxn53216)
Consumed in:
- NADPH + H+ + (2E)-Hexadecenoyl-CoA => NADP + Palmitoyl-CoA (rxn00945, EC 1.3.1.38, 1.3.1.8)
- FADH2 + (2E)-Hexadecenoyl-CoA => FAD + Palmitoyl-CoA (rxn00946, EC 1.3.3.6, 1.3.8.9)
- NADH + H+ + (2E)-Hexadecenoyl-CoA => NAD + Palmitoyl-CoA (rxn05732)
- (2E)-Hexadecenoyl-CoA <=> 16:1-delta9-CoA (rxn49844)